Regulon: SNF2 regulon
Species: Saccharomyces cerevisiae S288c
Database: YEASTRACT+
Systematic name: YOR290C
Product: SWI/SNF catalytic subunit SNF2
Targets: 2090 genes: 0 with DNA binding evidence, 2090 with expression evidence, 0 with both
Sign: positive means that the factor raises the gene's expression

Northern blot - wt vs TF mutant (indirect evidence; Martens 2005, PMID 16291644). Strain S288C. Condition: YPD. Genes negatively regulated (1):
SER3

Northern blot - wt vs TF mutant (indirect evidence; Martens 2005, PMID 16291644). Strain S288C. Condition: Minimal media (0.145% yeast nitrogen base, 0.5% ammonium sulfate, 2% glucose, and supplemented with required amino acids) supplemented with 1 mM serine. Genes positively regulated (1):
SRG1

Microarray analysis - wt vs TF mutant (indirect evidence; Reimand 2010, PMID 20385592). Strain S288c. Condition: YPD medium; mid-log phase. Genes negatively regulated (3):
RIM8, YML116W-A, YML047W-A

Microarray analysis - wt vs TF mutant (indirect evidence; Reimand 2010, PMID 20385592). Strain S288c. Condition: YPD medium; mid-log phase. Genes positively regulated (6):
BBC1, YML009W-B, YAL042C-A, YDR034C-D, YGR161C-D, YDR210C-D

Microarray analysis - WT vs TF Deletion (indirect evidence; Reimand 2010, PMID 20385592). Strain BY4741; S288C; R1158. Condition: Standard YPD conditions Dataset ewxtracted from The Longhorn Array Database (LAD). Transcription factor gene deletion. Genes negatively regulated (647):
FLO9, TIM12, RXT2, SIF2, FZO1, DER1, YBR209W, OM14, MTC4, RIB5, RIF1, MAL33, HMLALPHA1, MRC1, SPS22, CIT2, ADY2, HTL1, YCR022C, MATALPHA1, ATG15, OCA4, YCR097W-A, YDL218W, ENT1,
MSH5, UBX3, BRE1, PEX19, GPM2, YDL011C, RCR2, CPP3, RSM10, VMS1, DBF4, OCA6, SPO71, ALT2, ECM18, KGD2, CSN9, TRS23, ATP5, PFU1, GIC2, SWR1, MSN5, YPR1, SHE9,
SNX41, PKH3, DIG2, VPS3, GIN4, EMI1, API2, SNA2, IRC4, YEL073C, HPA3, YEL014C, UBC8, FAA2, MXR1, CAJ1, PET117, GPP2, ARG56, YER079W, SER3, UTP7, MET6, IES5, SHC1,
NUP157, SLX8, PMD1, YER137C, DDI1, GCG1, CHD1, RAD3, AQY3, HSP12, IGD1, FAB1, ULI1, MET10, QCR6, YFR035C, CDC26, KEG1, YFR057W, MTO1, YGL230C, STR3, SPO74, LYS5, MET13,
YGL109W, SPC105, MRH4, PYC1, PDR1, LEU1, TAM41, YGR051C, FMP48, CLD1, ECL1, RTS3, YGR182C, QCR9, CRH1, XKS1, PHB2, LSC2, BRF1, SOL4, YGR272C, TAF1, DFP4, QCR10, ARG4,
MYO1, BIG1, YHR112C, ATG7, SPC97, YHR173C, YHR180W, VTH1, BNR1, GUT2, TAO3, PFK26, YIL102C, SGA1, PRK1, AIM19, SER33, GPP1, PDR11, NAS2, YIR016W, MET28, FLO11, YIR020C, YJL215C,
LAA1, YJL150W, YJL119C, MRPL49, POL31, REC107, CPR7, MLO127, YJR079W, TMH11, BIR1, CPA2, RSF2, MET5, THI11, EAP1, MCR1, YPK1, YKL111C, APE1, CUE2, SRX1, GPX1, MET14, OSH6,
RQT4, GMH1, SPO14, GAP1, MET1, SIS2, YKR075C, ECM4, UBP11, SIR1, PRP19, COX17, LOT6, RSC58, RIC1, STU2, FCF2, FYV7, RGR1, EMP46, SRL2, RAX2, GEP5, SUL2, NYV1,
CDC45, REA1, YLR108C, AHP1, YLR111W, YLR112W, CLF1, USB1, RRN5, SMD3, PEP3, GID11, RNH203, ASP3-1, YLR156W, ASP3-2, ASP3-3, YLR159W, ASP3-4, SHH4, UPS2, IDP2, TFS1, VTA1, QRI5,
CRR1, CDC123, YLR225C, BNA5, EST1, LIP2, ERF2, IRC20, NDL1, LCB5, VPS63, YPT6, NEJ1, BOP2, YLR269C, MCM5, SMD2, YLR280C, YLR282C, ECI1, YLR287C, MEC3, COQ11, YLR296W, YHC1,
YLR302C, IMH1, ATG39, SPH1, BUD6, SPO77, DIC1, YLR349W, ATG33, STE11, GRX8, YLR366W, PSY3, NAM2, SMC6, ATP10, CDC73, YLR419W, ATG17, SPP382, TUS1, SEC39, RIF2, PDP3, YLR456W,
YML131W, MSC1, YML122C, NDI1, SEC65, TSL1, TAF13, RPM2, AIM33, WAR1, COG8, SMA2, TEM1, MFT1, AIM32, RSE1, PRM6, RRN11, VPS71, LFT1, SRC1, YML6, GLO1, CDC5, AIM34,
MVP1, TAF4, MSS1, TAP42, RSF1, RCH1, MIH1, ARA2, CSM3, FAR3, YMR052C-A, AAC1, SEN15, SAM37, SOV1, AVO2, VPS20, CTF18, YMR090W, CTF13, MTG1, ATP25, EUC1, SHH3, YMR122C,
EPO1, ERG29, MSS11, HOT1, YMR172C-A, ECM5, FPY1, SSO2, ADD37, MRPS17, GCV2, SPG5, MRPL24, ICY1, VTI1, RAD14, YMR206W, CEF1, ESC1, MRE11, MRPL44, ORA1, YMR254C, CUE1, TMA23,
RRN9, URA10, PRM15, ATR2, AEP2, YKU70, DSS1, HSH155, DYN3, YMR306C-A, YMR326C, SNZ2, THI12, FIG4, YNL324W, CLA4, RFC3, YNL285W, PRM1, MET2, YNL276C, TOF1, SEC2, YNL266W, LTO1,
MPA43, PDR16, ELA1, JJJ1, IES2, VID27, GCR2, DUG3, MDG1, BNI5, IBD2, NSG2, CUZ1, MPF1, EAF7, TEP1, FAR11, YNL115C, NOP15, YAF9, TOP2, END3, SAL1, PMS1, SWS2,
ARP5, SNI445, SFB2, SLM2, BDP1, IDH1, NCE103, YNL011C, IDP3, HRB1, ATP23, SNF12, YNR025C, FPK1, MSO1, BIO3, YNR066C, YNR068C, YNR071C, BDS1, YOL160W, FRE7, YOL131W, RRI2, PTH4,
MSB4, INO4, HMI1, TRM10, HAL9, SDH5, NUF2, INP54, DDR2, YOL050C, RRT8, LDS2, PEX15, NTG2, NGL1, SMC5, YOL029C, MIM1, YOL024W, IFM1, TLG2, ESC8, HRD1, MDM12, YSP3,
DNL4, TSR3, PET127, YOR019W, YOR024W, HST3, BUB3, STI1, CIN5, DFG16, HMS1, EXO1, YOR041C, CUE5, YOR050C, ETT1, VHS3, SGT1, LPL1, YOR062C, YNG1, SGO1, UFE1, SKI7, DIA2,
VPS21, PTC5, CMR2, ARF3, RIO1, MTR10, SYC1, MSB1, IES4, ULS1, PEX27, LIP5, YOR200W, MGM1, AIM41, RUD3, ODC2, HER1, ESA1, OSW1, GPN2, YOR268C, MOD5, RIM20, RFM1,
YOR282W, RDL1, UAF30, YOR296W, CPA1, ISW2, SNU66, YOR318C, HSH49, MIP1, UBC11, REV1, PYK2, PUT4, TFB6, SOG2, SNX3, YOR364W, GPB1, ALD4, YOR376W, YOR379C, FRE3, YOR387C, ATP15,
PLC1, KEL3, YPL261C, APM1, BBP1, ATG41, GYP5, IQG1, CIN2, YPL229W, YPL216W, SRP72, IPL1, PGC1, AFT2, CSM4, DDC1, GUP2, POS5, MF(ALPHA)1, UIP4, CTI6, DAP1, MRX4, MLH3,
YPL162C, TGS1, YPL150W, MKK2, GIP3, ISU1, ODC1, RDS2, SPO19, SPC29, RNY1, PEX25, YPL108W, DPC25, MSD1, YPL102C, ATG21, MSY1, PNG1, SEN54, YTA6, MUK1, CWC27, MFM1, LEE1,
KTR6, ARL3, VPS16, SSN3, YPL039W, YPL035C, SRL4, SKS1, YPL025C, ECM23, ULP1, CTF19, IRC15, MRPS16, TFC8, NCR1, LSP1, ULA1, YPR003C, ICL2, YPR012W, CMR3, YPR015C, RLF2, CCL1,
YPR039W, MSF1, JID1, YPR064W, UBA3, ISA2, RPC40, MRD1, RRP15, YPR150W, GDH3, PEX22, LDS1, TFC3, DFP2, YAT1, YAR047C, YAR070C, SEA4, YBL094C, BOI1, ATG8, PRX1, YBL053W, PSY4,
YBL044W, ECM13, MCM2, RRN6, PDR3, NTH2, UGA2, PDX3, ZTA1, YBR051W, AKL1, NRG2, ALG14, SLM4, MIS1, ICS3, JEM1, YJL070C, BNA3, MAD2, YCL074W, YPL060C-A

Microarray analysis - WT vs TF Deletion (indirect evidence; Reimand 2010, PMID 20385592). Strain BY4741; S288C; R1158. Condition: Standard YPD conditions Dataset ewxtracted from The Longhorn Array Database (LAD). Transcription factor gene deletion. Genes positively regulated (1433):
YBR089W, PHO3, PHO5, PBY1, FES1, YMC2, SND3, TEF2, GRS1, VMA2, SHE3, CCZ1, CKS1, MAK5, SUP45, ADH5, APD1, CNS1, AMN1, TOS1, NPL4, SEC66, RPS6B, GDT1, RPS9B,
RPL21A, PGI1, MCM7, KTR3, HPC2, ATG12, YBR220C, PDB1, TDP1, MCX1, ARC40, AAG1, ERT1, YBR242W, ALG7, GPX2, RRT2, ENP1, HIS7, ARO4, SHM1, TSC10, SLM6, MRPL37, PAF1,
MRPL27, SSH1, APE3, YBR287W, APM3, BSD2, PHO89, YBR300C, COS2, CHA1, KRR1, PRD1, SPB1, LRE1, APA1, EMC1, YCL046W, MGR1, PDI1, SRO9, RRP7, HIS4, RNQ1, AGP1, GBP2,
ILV6, CDC10, RVS161, PGK1, RBP95, YCR018C-A, PMP1, FEN2, RPS14A, ELO2, RRP43, PER1, RRT12, IMG1, BUD23, ARE1, ACL1, RSC6, THR4, PWP2, RSA4, PAT1, TUP1, YCR087C-A, ABP1,
PAU3, YDL241W, BRE4, SSB1, YDL228C, SHS1, HEM3, TRM8, NUS1, VMA1, AIR2, PAR32, SFA1, RPC53, COP1, YDL144C, CCT4, BPL1, RPL35B, YDL129W, VCX1, CDC48, YFH1, RRP42, NSE4,
GET3, RPN6, YDL096C, PMT1, YDL094C, RAM1, ASM4, SUB2, RPS16B, RPL13A, RPP1A, THI3, MDH3, RPL31A, BDF2, SYO1, SLC1, LHP1, SIT4, NAT1, PRM7, YDL038C, BSC1, DBP10, ARP2,
YDL023C, TSC13, NOP1, YDL012C, YRB1, SOK1, RPL4B, GCV1, DAS2, RPS11A, YDR029W, MRH1, YDR034C-A, ENA2, HEM12, PST1, EMC10, IPT1, SED1, STN1, RRP8, RRP1, RLI1, ARX1, TMS1,
APC4, VBA4, TRM1, SAC6, CCW22, SAN1, TAF12, YDR149C, CTH1, GIR2, YDR154C, RPA14, ACL4, CDC37, HMO1, NGG1, CDC1, ATC1, SND1, CCT6, RVB1, MSS116, MSC2, EBS1, YDR209C,
CPP2, TCP1, AHA1, GTB1, RTN1, LYS4, SEC26, MNN10, EXG2, AKR1, HEL2, RRP45, PHM6, RTT103, SRP101, SSD1, DPL1, SUR2, BFR2, PRO1, TFB1, SSF2, RAD34, SWA2, ASP1,
MRPL35, UTP4, YSP2, PEX3, UBX5, GPI8, YDR338C, YDR340W, YDR341C, HXT7, HXT6, HXT3, SVF1, MRP1, TRR1, BCP1, ESC2, MOR1, DXO1, VPS74, ARO10, RPP2B, ATO3, EFT2, RVS167,
RPT3, NCB2, UTP5, HPT1, ADE8, RRP17, RPL12B, HKR1, RPN9, TIF35, GPI17, YDR444W, RPS18A, PPN1, GUK1, HEH2, MFA1, RMT2, SDC1, RPL27B, SNF1, PHO8, GNP1, PAU10, YRF1-1,
SIT1, PRB1, PCM1, RPL12A, VMA8, GLY1, YEL045C, GTA1, GDA1, RAD23, HYP2, SPF1, BUD16, VMA3, SNU13, RIP1, PXP1, NPP2, EDC3, VAC8, MNN1, PMI40, NUG1, NTF2, TIR1,
PRO3, GCD11, YPT31, ARB1, SAH1, TPA1, HOM3, HIS1, FCY2, FCY21, VHR2, RNR1, ALD5, ILV1, TRP2, PRS2, UBC6, RPS8B, KAP123, SHO1, YER119C-A, SCS2, DSE1, NSA2, LCP5,
SAK1, COM2, RPS26B, YER138W-A, COX15, UBP5, FTR1, SPT15, UBP3, YER152C, OXA1, MYG1, COG3, PAB1, BRR2, ISC10, YRF1-2, YFL067W, YFL066C, YFL064C, COS4, SWP82, EMP47, RGD2, SEC53,
OTU1, ACT1, TUB2, RPO41, RPL22B, MIL1, HAC1, CAF16, STE2, BST1, BUD27, FRS2, GAT1, LPD1, MDJ1, WWM1, VTC2, SPB4, NIC96, SAD1, FAR7, GCN20, UBP6, MIC19, IOC3,
YFR018C, CSS2, LSB3, CDC14, RPL2A, PHO4, OSW7, DUG1, PRE4, RPN12, HXK1, YFR056C, IRC7, ZRT1, HXK2, RAI1, GUS1, ANK1, YGL239C, CSE1, ADE57, TAN1, VRG4, SDT1, NCS6,
SPT16, YGL204C, IME4, RPS26A, XRN1, ROK1, SUA5, RPL9A, FLC3, SEC27, RPL1B, CEG1, RPS2, PRP43, COQ8, TAF6, NSA1, CUE3, RMD9, MLC1, ARC1, RPL28, YGL102C, LSG1, SRM1,
VPS45, PAN2, MAD1, SCY1, MIY3, KXD1, DBP3, HNM1, RPB9, PUS2, SDS23, OLE1, TYW3, TIF4632, RPT6, HEM2, YGL039W, OCH1, AGA2, RPL24A, RPL30, SCW11, CWH41, TRP5, STT3,
CKB1, KAP122, PUF4, ERG4, PMA1, CDH1, ERG26, EFM5, PEX31, TFG2, ECT1, SEC9, MCY1, SNU71, VMA7, YGR026W, RPS25A, TIM21, ACB1, ORM1, KSS1, BUD9, RME1, YGR054W, ADE6,
VHT1, PAC10, YGR079W, RPL11B, PDC6, UTP22, PRP31, VAS1, NOP7, VOA1, CLB1, YGR114C, YGR115C, YGR117C, RPS23A, NUP57, YGR122C-A, PPT1, ASN2, VSB1, UTP8, LSB1, TPO2, VPS62, SKN1,
ENP2, NAT2, RPL24B, CYS4, PTI1, CHO2, MTR3, NSR1, YGR160W, TIF4631, GTR2, CLC1, YIP1, RBG2, ERG1, YGR176W, ATF2, PBP1, RNR4, TYS1, HGH1, HIP1, TDH3, PDX1, SKI6,
PMT6, ADE3, YGR210C, ZPR1, RPS0A, GPI1, CRM1, TOS2, YHB1, MIC26, PFK1, YAP1802, NOP19, ENO1, COQ6, YGR259C, TNA1, APL6, MES1, HUA1, RNH70, CAB4, SCW4, PXR1, ZUO1,
PAU12, COS6, YHL050C, YHL049C, COS8, ARN2, EFM1, SBP1, RPL8A, GUT1, GOS1, OCA5, RIM101, YHL017W, OTU2, PRS3, MRP4, HSE1, RPL14B, TCD1, GPA1, ERG11, RPL27A, ARD1, DED81,
YHR020W, MAS2, THR1, RPN1, SLT2, RRM3, ERC1, PUT2, INM1, YHK8, FSH1, CIC1, CUP1-1, CUP1-2, VMA22, GIC1, RPP1, PAN5, SSZ1, DYS1, RRP4, TRM5, PCL5, NOP10, QNS1,
NMD2, YHR078W, LRP1, STE12, GAR1, HXT4, HXT1, GEP4, CDC12, GGA2, APE4, BZZ1, DMA1, TOM71, ORC6, SET1, EPT1, NDT80, FUR1, ARP1, YHR131C, NSG1, WSS1, YCK1, SPL2,
ARO9, RPL42B, DSE2, DCD1, YHR145C, CRP1, MRPL6, SKG6, SPO12, SOL3, MTG2, DBP8, NMD3, ENO2, STB5, OYE2, GND1, GPI16, ERG9, LNP1, EGD2, UTP9, RIX1, RPN10, PPX1,
RPS4B, MNL1, SCH9, SET5, BAT1, FLO5, YHR214W, YHR214W-A, PHO12, IMD2, YHR218W, YHR219W, YIL177C, CSS1, SUC2, SMU2, AIM20, UBP7, MCM10, SLN1, PAN6, SSL2, CCT2, AXL2, RPL16A,
ASG1, MET18, RRT14, KGD1, SIM1, QDR2, HPM1, SEC24, YIL108W, MOB1, DPH1, LYS12, UTP25, ICE2, KTR7, SDS3, CAB2, THS1, SEC28, RPN2, MAM33, YIL067C, ARC15, YIL060W, YIL059C,
RPL34B, MMF1, SYG1, AGE2, TED1, CKA1, BCY1, YKE4, TIM44, FAF1, RPL2B, BAR1, TIR3, FAA3, EPS1, SGN1, AIM21, PRI1, DSN1, STS1, SQT1, YVH1, MGA2, LYS1, NRE1,
YIR043C, YIR044C, OPT1, NUC1, ACO2, PHO90, YJL193W, RPS14B, RPS22A, RPL17B, CPS1, SET2, ERG20, HSP150, CIS3, FAR1, RPA34, ROQ1, TIM17, RPB4, TIF2, LCB3, GCD14, MTC1, ALB1,
RPE1, PHO86, CCT7, GZF3, YJL107C, GSH1, SAP185, PHS1, RNR2, YJL017W, CCT3, VTC4, NOP9, YJL009W, CCT8, OST1, AVT1, SUI2, TDH2, YJR015W, ILV3, RBH2, URB2, SSC1, TAH11,
ANB1, BFA1, RPA12, CCT5, RFC2, HAM1, LIA1, YJR071W, CDC11, MIR1, RPL43B, VPS25, SOD1, STE24, ILM1, ATP2, RPS5, YJR124C, VPS70, EFM3, MNS1, NMD5, XPT1, TTI2, IPA1,
YJR142W, PMT4, RPS4A, YJR146W, HMS2, BAT2, YJR149W, URA1, YRA2, UBA1, STE6, ADD66, DPH2, LOT5, FAS1, PRS1, RPL17A, LST4, ZRT3, SNU114, PIR1, PIR3, ELF1, APE2, RPS27A,
YKL153W, GPM1, AVT3, RPT1, RPC25, LTV1, TGL1, MRPL31, APL2, PMU1, PGM1, KTI12, AAT1, GFA1, HSL1, CWP2, BUD2, CYT2, TEF4, VMA5, DHR2, PSG1, MUD2, LHS1, STB6,
OSI1, YKL070W, NUP100, MNR2, FBA1, TMA19, SFK1, ANR2, DCW1, PHD1, PTM1, YKL036C, UGP1, YKL033W-A, YKL030W, MAE1, TFA1, TCD2, URA6, MAK11, RAM2, SWD2, PUT3, UFD4, MRT4,
LAC1, RPL14A, BYE1, AUR1, MRPL13, MIC60, YKR018C, DBP7, RPC37, GCN3, UTH1, YKR045C, NAP1, TRM2, RPS21A, TIF1, KTR2, OAF3, YKR073C, MTD1, RPF2, TVP38, TGL4, SRP40, PTR2,
RPL40B, ESL2, PCK1, YLL066C, FRE6, LDB18, RPL8B, FPS1, YLL037W, GRC3, FRA1, TPO1, HSP104, SSA2, COX19, DPS1, SOF1, PSR1, DRS1, NOC3, PAM18, MEU1, YEH2, ADE16, RPL15A,
SMF3, AFB1, PDC1, RPS0B, ERG3, SHM2, FRS1, RPL10, YLR076C, EMP70, GAA1, ALT1, GIS3, ICT1, CCW12, YPS1, DIP2, PDC5, STM1, RPS31, DPH5, CBF5, YLR179C, SAM1, EMG1,
HCR1, NCW2, PWP1, NOP56, ENT2, SEC13, FRE1, UTP13, GPN3, MAP1, YEF3, HSP60, RED1, RPS28B, YLR278C, NNT1, CTS1, GSP1, EXG1, ACO1, RPL38, NMA1, RPS25B, YLR334C, VRP1,
YLR339C, RPP0, FKS1, GAS2, RPL26A, KAP95, TAL1, ILV5, RSC2, ADE13, SSQ1, ELO3, YLR374C, SEC61, YLR379W, CSR1, RPS29A, STE23, CCW14, AFG2, SKI2, YLR402W, DUS4, INA1, PUN1,
URA4, RPN13, CRN1, IMD3, CNA1, ECM30, CAR2, RPS1A, VMA6, RPL6B, FPR4, LEU3, SST2, YLR462W, YLR464W, YLR465C, YRF1-4, YRF1-5, YML133C, RSC9, ERG13, PGA3, PHO84, NAB6, ATR1,
VAN1, TAF8, COQ5, ZDS2, URA5, NUP188, ALO1, YML082W, DUS1, CPR3, HMG1, FPR3, RPL6A, RPS1B, IMD4, SUR7, GSF2, PRP39, YMD8, USA1, APT1, UNG1, OST6, YML018C, TRM9,
ERG6, PLB2, PLB1, HXT2, ERG5, MRPL3, HOF1, MSN2, CCS1, MCM1, YMR046W-A, ERB1, FET3, RNA14, SEC14, NAM7, ADH3, NPL6, UTP15, YMR099C, MUB1, ILV2, MGR3, ASC1, ADE17,
RPL15B, DLT1, RRB1, RPL13B, NDE1, TIF34, YIM1, RIM13, YMR158C-A, HSC82, TOM40, PFK2, GAS3, GUA1, RNH1, RNA1, RPL20A, ZRC1, HOR7, RSN1, DSK2, PRC1, ADE4, ADH2, SCW10,
GAS1, NIP1, DIA1, ADH6, COS1, PEX6, EGT2, KRE1, MCK1, MRPS18, RPS19B, RPL18B, TOS6, SEC21, LYP1, GIS2, RPA49, CRS1, VPS75, NAR1, LAP3, ADE12, PPN2, SSB2, YNL190W,
RIA1, YNL146W, AAH1, NCS2, YNL109W, YNL108C, POL1, AVT4, RPS7B, APP1, MKS1, MSK1, RPL16B, FKH2, RPL9B, SUN4, YDJ1, YNL058C, RCM1, PYP1, PHO91, SMM1, RCF2, YNR021W, MRPL50,
YNR042W, MVD1, AGA1, PET494, TRM112, LYS9, NOG2, HOL1, DSE4, ENB1, RIB4, RRP40, PPM2, CDC33, BSC6, PFK27, ALR1, MDH2, TRM13, TRM11, HRP1, SMF1, RPS19A, RPL18A, ZEO1,
YOL106W, WSC3, NDJ1, ITR2, SDD3, WRS1, YPQ1, ADH1, BRX1, PRS5, SPE2, NOP12, RPS15, RPP2A, PRE6, DIS3, TAT2, TOS7, YOL014W, YOL013W-A, PLB3, RCL1, IZH2, SGT2, STD1,
NOB1, CKA2, RPL3, NRT1, OST3, RKI1, MCA1, YOR199W, DED1, NPT1, WTM1, ABP140, SRL1, YOR248W, CLP1, TRE2, GCD1, HRK1, VPH1, CAF20, YOR277C, YOR283W, RRS1, YOR309C, NOP58,
PMT3, PRO2, ALA1, YOR342C, MNE1, PRT1, RPS12, GDH1, ATF1, YOR385W, ERR2, SAM3, SAM4, YAH1, YPL251W, RPL36B, HSP82, YPL238C, SUI3, RVB2, FAS2, NEW1, FLC1, RPL1A, RKM1,
TYW1, RPL7B, YPL197C, NAB3, SVS1, KES1, RPL5, TBF1, BEM3, SSE1, SYH1, NOG1, RPS6A, RPS9A, RPL21B, SUR1, DIG1, CAM1, YPL044C, NOP4, EGD1, PMA2, VTC3, YPR002C-A, SUT2,
RPA135, TIF6, HTS1, VMA13, TIP41, TIF5, SPE3, TKL1, OPY2, YPR076W, YPR090W, MAY24, BDH1, ECM1, GCV3, ERV46, CDC19, RBG1, FUN19, SAW1, MAK16, TPD3, SSA1, EFB1, NUP60,
ADE1, KIN3, KTD1, MST28, PHO11, YAR075W, YBL113C, YBL112C, YBL111C, YBL107W-A, RTG3, YBL100C, ATP1, RPL32, MAP2, RPL23A, ALG3, YBL081W, YBL077W, ILS1, RPS8A, PRS4, SHP1, PTC3, PIN4,
FUI1, HEK2, PET9, YBL028C, RPL19B, LSM2, NCL1, RFT1, FUS3, SCT1, RER2, GPI18, RCR1, YBR012C, MNN2, KAP104, YPK3, RKM3, RPL4A, HMT1, RPS11B, YRO2, ORC2, TRM7, TIP1,
BAP2, TAT1, PFF1, YBR075W, ECM33, RPG1, TEC1, RPL19A, AAC3, RFC5, TRL1, TAX4, SCP160, PRY3, APQ13, UTP18, NUP82, TDH1, GYP6, NSP1, KAR2, HCA4, NFT1, YAR009C, YDR034C-C,
YDR098C-A, YDR170W-A, YDR210C-C, YDR210W-A, YDR316W-A, YDR365W-B, YDR365W-A, LYS20, YER138C, YER137C-A, YER159C-A, YGR038C-A, YGR038C-B, YAR010C, YGR027W-A, YGR161C-C, YJR027W, YJR028W, YJR026W, LYS21, YLR035C-A, YLR157C-A, YLR227W-A, YLR256W-A, YLR410W-A,
YML040W, YMR045C, YNL284C-A, YNL054W-A, YOL103W-B, YOL103W-A, YOR142W-B, YOR192C-A, YOR343W-B, YOR343W-A, YPL257W-A, YPL257W-B, YBL005W-A, YBR012W-A, YBL101W-A, AAP1, YBR012W-B, YCL020W, YDR261W-A, YDR261W-B, YFL002W-B, YGR161W-A, YGR161W-B, YHR214C-B, YHR214C-C,
YJR029W, YML045W-A, YMR046C, YMR050C, YMR051C, YOR192C-B, YPR158W-B, YLL044W
